iAF692: Tetrahydramethanopterin Biosynthesis
Organism: Methanosarcina barkeri str. Fusaro
19 reactions and 4 genes.

- 4-Aminobenzoate + H+ + 5-Phospho-alpha-D-ribose 1-diphosphate -> 4-(B-D-ribofuranosyl)aminobenzene 5'-phosphate + CO2 + Diphosphate in the cytosol. BRFAPS, encoded by Mbar_A1222.
- 6-hydroxymethyl-dihydropterin pyrophosphate + 4-(B-D-ribofuranosyl)aminobenzene 5'-phosphate -> 7,8-dihydropterin-6-ylmethyl-4-(B-D-ribofuranosyl) aminobenzene 5'-phosphate + Diphosphate in the cytosol. DHPS3, encoded by Mbar_A2125.
- 7,8-dihydropterin-6-ylmethyl-4-(B-D-ribofuranosyl) aminobenzene 5'-phosphate + Coenzyme ferredoxin 420-2 (reduced) -> 7,8-dihydropterin-6-ylmethyl-1-(4-aminophenyl)-1-deoxy-D-ribitol 5'-phosphate + Coenzyme ferredoxin 420-2 (oxidized) in the cytosol. H4MPTS9, no gene assigned.
- 7,8-dihydropterin-6-ylmethyl-1-(4-aminophenyl)-1-deoxy-D-ribitol 5'-phosphate + H2O -> 7,8-dihydropterin-6-ylmethyl-1-(4-aminophenyl)-1-deoxy-D-ribitol + Phosphate in the cytosol. H4MPTS10, no gene assigned.
- 7,8-dihydropterin-6-ylmethyl-1-(4-aminophenyl)-1-deoxy-D-ribitol + 5-Phospho-alpha-D-ribose 1-diphosphate -> 7,8-dihydropterin-6-ylmethyl-1-(4-aminophenyl)-1-deoxy-5-[1-A-D-ribofuranosyl 5'-phosphate]-D-ribitol + Diphosphate in the cytosol. H4MPTS11, no gene assigned.
- ATP + 7,8-dihydropterin-6-ylmethyl-1-(4-aminophenyl)-1-deoxy-5-[1-A-D-ribofuranosyl 5'-phosphate]-D-ribitol -> ADP + 7,8-dihydropterin-6-ylmethyl-1-(4-aminophenyl)-1-deoxy-5-[1-A-D-ribofuranosyl 5'-diphosphate]-D-ribitol in the cytosol. H4MPTS12, no gene assigned.
- ATP + 7,8-dihydropterin-6-ylmethyl-1-(4-aminophenyl)-1-deoxy-5-[1-A-D-ribofuranosyl 5'-diphosphate]-D-ribitol -> ADP + 7,8-dihydropterin-6-ylmethyl-1-(4-aminophenyl)-1-deoxy-5-[1-A-D-ribofuranosyl 5'-triphosphate]-D-ribitol in the cytosol. H4MPTS13, no gene assigned.
- (S)-2-Hydroxyglutarate + 7,8-dihydropterin-6-ylmethyl-1-(4-aminophenyl)-1-deoxy-5-[1-A-D-ribofuranosyl 5'-triphosphate]-D-ribitol -> Didemethylated 7,8-dihydromethanopterin + Diphosphate in the cytosol. H4MPTS14, no gene assigned.
- S-Adenosyl-L-methionine + Didemethylated 7,8-dihydromethanopterin -> S-Adenosyl-L-homocysteine + H+ + Monomethylated 7,8-dihydromethanoterin in the cytosol. H4MPTS15, no gene assigned.
- S-Adenosyl-L-methionine + Monomethylated 7,8-dihydromethanoterin -> S-Adenosyl-L-homocysteine + 7,8-dihydromethanopterin + H+ in the cytosol. H4MPTS16, no gene assigned.
- Coenzyme ferredoxin 420-2 (reduced) + 7,8-dihydromethanopterin -> Coenzyme ferredoxin 420-2 (oxidized) + 5,6,7,8-tetrahydromethanopterin in the cytosol. H2MPTR, no gene assigned.
- ATP + L-Glutamate + 5,6,7,8-tetrahydromethanopterin -> ADP + Tetrahydrosarcinapterin + H+ + Phosphate in the cytosol. H4MPTGL  atp (EC 6.3.2.33), encoded by Mbar_A3203.
- L-Glutamate + GTP + 5,6,7,8-tetrahydromethanopterin -> GDP + Tetrahydrosarcinapterin + H+ + Phosphate in the cytosol. H4MPTGL gtp, encoded by Mbar_A3203.
- GTP + 2 H2O -> Formate + H+ + Triaminopyrimidine triphosphate in the cytosol. GTPCIII, encoded by Mbar_A0011.
- Triaminopyrimidine triphosphate -> 7,8-dihydronepterin 2' :3'-cyclicphosphate + H2O + Diphosphate in the cytosol. TAPTPPM, no gene assigned.
- 7,8-dihydronepterin 2' :3'-cyclicphosphate + H2O -> Dihydroneopterin monophosphate + H+ in the cytosol. DHPCPH, no gene assigned.
- Dihydroneopterin monophosphate + H2O -> Dihydroneopterin + Phosphate in the cytosol. Dihydroneopterin monophosphate dephosphorylase (EC 3.6.1.-), no gene assigned.
- Dihydroneopterin -> 6-hydroxymethyl dihydropterin + Glycolaldehyde in the cytosol. Dihydroneopterin aldolase reversible (EC 4.1.2.25), no gene assigned.
- 6-hydroxymethyl dihydropterin + ATP -> 6-hydroxymethyl-dihydropterin pyrophosphate + AMP + H+ in the cytosol. 6-hydroxymethyl-dihydropterin pyrophosphokinase (EC 2.7.6.3), no gene assigned.

Genes: Mbar_A1222, Mbar_A2125, Mbar_A0011, Mbar_A3203